Creg2: innate immunity interactions
Curated in InnateDB. Organism: Mus musculus.

- Creg2 interacts with Tal1 (physical association; Creg2 dna). chromatin immunoprecipitation assay, hematopoietic progenitor cell, hematopoietic cell line, PMID 19346495